A drug group

This drug group is Mepacrine.
KEGG drug group DG01012

Members:
- D08179  Mepacrine (INN)
- D02548  Mepacrine dihydrochloride

Comment:
- ATC code: P01AX05
